Reaction: 2 a reduced ferredoxin [iron-sulfur] cluster + 2 H(+) + (6'R)-beta,epsilon-carotene + O2 = 2 an oxidized ferredoxin [iron-sulfur] cluster + zeinoxanthin + H2O
Mass and charge balanced.

The same reaction in each source database:
- KEGG: alpha-Carotene + 2 Reduced ferredoxin + H+ + Oxygen <=> Zeinoxanthin + 2 Oxidized ferredoxin + H2O

Names: alpha-carotene,reduced ferredoxin [iron-sulfur] cluster:oxygen 3-oxidoreductase; beta-carotene 3-hydroxylase
EC numbers: 1.14.-.-; 1.14.15.24 (beta-carotene 3-hydroxylase)
Source identifiers: KEGG R07530
MetaNetX MNXR139544
